MNXR177408: RXN-9097.c

Reaction: N-(beta-glucosyl)-(oxindol-3-yl)acetyl-aspartate + a non glucosylated D-glucose acceptor = N-(2-oxindole-3-acetyl)-L-aspartic acid + Glucosylated-Glucose-Acceptors
Not balanced or not checked.
Compounds:
- N-(beta-glucosyl)-(oxindol-3-yl)acetyl-aspartate (MNXM12552; metacycM:CPD-9602), C20H22N2O11, charge -2, SMILES O=C([O-])C[C@H](NC(=O)CC1C(=O)N([C@@H]2O[C@H](CO)[C@@H](O)[C@H](O)[C@H]2O)C2=C1C=CC=C2)C(=O)[O-]
- a non glucosylated D-glucose acceptor (MNXM96067; metacycM:Non-Glucosylated-Glucose-Acceptors), H4O*, charge 0, SMILES [H]O[*]([H])([H])[H]
- N-(2-oxindole-3-acetyl)-L-aspartic acid (MNXM6756; chebi:136722), C14H14N2O6, charge 0, SMILES O=C(O)C[C@H](NC(=O)CC1C(=O)NC2=C1C=CC=C2)C(=O)O
- Glucosylated-Glucose-Acceptors (MNXM731054; seedM:cpd27171), C6H11O6*, charge 0, SMILES [*]OC1O[C@H](CO)[C@@H](O)[C@H](O)[C@H]1O
EC numbers: 2.4.1.-

The same reaction in each source database:
- ModelSEED rxn25367 (RXN-9097.c): 2-oxindole-3-acetyl-asp + Glucosylated-Glucose-Acceptors = OxIAA-Asp-N-Glc + Non-Glucosylated-Glucose-Acceptors
